glucosyl-inner core oligosaccharide lipid A (cpd15479) in ModelSEED biochemistry

formula C151H261N2O79P4, charge -11, mass 3493.0; SMILES CCCCCCCCCCCCCC(=O)O[C@H](CCCCCCCCCCC)CC(=O)O[C@@H]1[C@@H](NC(=O)C[C@@H](CCCCCCCCCCC)OC(=O)CCCCCCCCCCC)[C@H](OC[C@H]2O[C@H](OP(=O)([O-])[O-])[C@H](NC(=O)C[C@H](O)CCCCCCCCCCC)[C@@H](OC(=O)C[C@H](O)CCCCCCCCCCC)[C@@H]2O)O[C@H](CO[C@]2(C(=O)[O-])C[C@@H](O[C@]3(C(=O)[O-])C[C@@H](O[C@]4(C(=O)[O-])C[C@@H](O)[C@@H](O[C@@H]5O[C@@H](C)[C@H](O)[C@@H](O)[C@H]5O)[C@@H]([C@H](O)CO)O4)[C@@H](O)[C@@H]([C@H](O)CO)O3)[C@@H](O[C@H]3O[C@H]([C@H](O)CO)[C@@H](OP(=O)([O-])[O-])[C@H](O[C@@H]4O[C@H]([C@H](O)CO[C@H]5O[C@H]([C@@H](O)CO)[C@@H](O)[C@H](O)[C@@H]5O)[C@@H](OP(=O)([O-])[O-])[C@H](O[C@@H]5O[C@H](CO)[C@@H](O)[C@H](O)[C@H]5O)[C@@H]4O)[C@@H]3O)[C@@H]([C@H](O)CO)O2)[C@H]1OP(=O)([O-])[O-]; InChIKey RHFXRDCPJYKBJQ-IGDUQIBSSA-C

Synonyms: galactosyl-inner core oligosaccharide lipid A; galactosyl-inner core polysaccharide-lipid A

MetaCyc CPD0-2247; BiGG gicolipa

Formed in:
- UDP-glucose + inner core oligosaccharide lipid A <=> UDP + 5 H+ + glucosyl-inner core oligosaccharide lipid A (rxn08618)
Consumed in:
- UDP-glucose + glucosyl-inner core oligosaccharide lipid A <=> UDP + H+ + galactosyl-glucosyl-inner core oligosaccharide lipid A (rxn08583)